# Antidiarrheal
KEGG drug group DG01957

Class:
- Anti-allergic agent

Members:
- Diphenoxylate
- D07861  Diphenoxylate (INN)
- D03860  Diphenoxylate hydrochloride (USP)
- Opium
- D03444  Opium (USP); Opium, powdered (JP17)  <JP/US>
- D06499  Opium tincture (JP17)  <JP/US>
- Loperamide
- D08144  Loperamide (INN)
- D00729  Loperamide hydrochloride (JAN/USP)  <JP/US>
- D07113  Loperamide oxide (INN)
- D03809  Difenoxin (USAN/INN)
- D10403  Eluxadoline (USAN)  <US>
- D03339  Albumin tannate (JP17)  <JP>
- D08464  Racecadotril (INN)
- Berberine
- C00757  Berberine
- D01250  Berberine chloride hydrate (JP17)  <JP>
- D03258  Berberine tannate (JP17)
- D03293  Berberine sulfate hydrate (JAN)  <JP>
- D01250  Berberine chloride hydrate (JP17)  <JP>
- D01398  Bismuth subgallate (JP17/USP)  <JP>
- D01642  Bismuth subnitrate (JP17/USP)  <JP>
- D04362  Berberine chloride - geranium herb extract mixt  <JP>
- D03808  Difenoximide hydrochloride (USAN)
- D04224  Fluperamide (USAN/INN)
- D05211  Nufenoxole (USAN/INN)

Comment:
- ATC code:
